# B4galt6, UDP-Gal:betaGlcNAc beta 1,4-galactosyltransferase, polypeptide 6 (Rattus norvegicus)

Lipid-related gene in the LIPID MAPS Proteome Database (LMP012730). Gene ID 65196. UniProt O88419.

Alternate names: beta-1,4-galactosyltransferase 6; b4Gal-T6; beta4Gal-T6; beta-1,4-GalTase 6; UDP-Gal:beta-GlcNAc beta-1,4-galactosyltransferase 6; UDP-galactose:beta-N-acetylglucosamine beta-1,4-galactosyltransferase 6;
Map Location: 18p12
EC Number: 2.4.1.-
Summary: catalyzes the transfer of galactose from UDP-Gal to glucosylceramide [RGD, Feb 2006]
Biophysicochemical Properties: pH dependence: Optimum pH is 7.2.;
Catalytic Activity: UDP-alpha-D-galactose + beta-D-glucosyl- (1<->1)-ceramide = UDP + beta-D-galactosyl-(1->4)-beta-D-glucosyl- (1<->1)-ceramide
Cofactor: Name=Mn(2+); Xref=ChEBI:CHEBI:29035; Evidence= ; Name=Mg(2+); Xref=ChEBI:CHEBI:18420; Evidence= ; Name=Ca(2+); Xref=ChEBI:CHEBI:29108; Evidence= ;
Enzyme Regulation: Inhibited by EDTA.
Function: Required for the biosynthesis of glycosphingolipids
Pathway: Protein modification; protein glycosylation.
Similarity: Belongs to the glycosyltransferase 7 family
Subcellular Location: Golgi apparatus, Golgi stack membrane {ECO:0000250}; Single-pass type II membrane protein . Note=Trans cisternae of Golgi stack
Tissue Specificity: Highest expression in brain with lower levels found in lungs, heart, skeletal muscle and kidney. Lowest expression in testis, liver and spleen
KEGG pathways: Lactosylceramide biosynthesis; Metabolic pathways; Sphingolipid metabolism
Reactome pathways: Asparagine N-linked glycosylation; Disease; Glycogen storage diseases; Glycosaminoglycan metabolism; Keratan sulfate biosynthesis; Keratan sulfate/keratin metabolism; Metabolism; Metabolism of carbohydrates; Metabolism of proteins; MPS I - Hurler syndrome; MPS II - Hunter syndrome; MPS IIIA - Sanfilippo syndrome A; MPS IIIB - Sanfilippo syndrome B; MPS IIIC - Sanfilippo syndrome C; MPS IIID - Sanfilippo syndrome D; MPS IV - Morquio syndrome A; MPS IV - Morquio syndrome B; MPS IX - Natowicz syndrome; MPS VII - Sly syndrome; MPS VI - Maroteaux-Lamy syndrome; Mucopolysaccharidoses; Myoclonic epilepsy of Lafora; N-Glycan antennae elongation; N-glycan antennae elongation in the medial/trans-Golgi; Post-translational protein modification; Transport to the Golgi and subsequent modification
GO function: metal ion binding (IEA); UDP-galactose:glucosylceramide beta-1,4-galactosyltransferase activity (IDA)
GO process: glycosphingolipid biosynthetic process (TAS); protein glycosylation (IEA)
GO component: Golgi apparatus (IEA); integral component of membrane (IEA)
Domains: Beta-1,4-galactosyltransferase; Galactosyltransferase, C-terminal; Galactosyltransferase, N-terminal; Nucleotide-diphospho-sugar transferases